RHEA:23124: ribulose-bisphosphate carboxylase (part 1 of 3)

Enzyme classification: EC 4.1.1.39, ribulose-bisphosphate carboxylase
Equation: 2 (2R)-3-phosphoglycerate + 2 H(+) = D-ribulose 1,5-bisphosphate + CO2 + H2O
Participants:
- 2 x (2R)-3-phosphoglycerate [3-phosphonato-D-glycerate(3−)]: CHEBI:58272; formula C3H4O7P, charge -3; SMILES O=C([O-])[C@H](O)COP(=O)([O-])[O-]
- 2 x H(+) [hydron]: CHEBI:15378; formula H, charge 1; SMILES [H+]
- D-ribulose 1,5-bisphosphate [D-ribulose 1,5-bisphosphate(4−)]: CHEBI:57870; formula C5H8O11P2, charge -4; SMILES O=C(COP(=O)([O-])[O-])[C@H](O)[C@H](O)COP(=O)([O-])[O-]
- CO2 [carbon dioxide]: CHEBI:16526; formula CO2, charge 0; SMILES O=C=O
- H2O [water]: CHEBI:15377; formula H2O, charge 0; SMILES O
Reaction SMILES (left to right): O=C([O-])[C@H](O)COP(=O)([O-])[O-].O=C([O-])[C@H](O)COP(=O)([O-])[O-].[H+].[H+]>>O=C(COP(=O)([O-])[O-])[C@H](O)[C@H](O)COP(=O)([O-])[O-].O=C=O.[H]O[H]
Status: approved, chemically balanced.
Gene Ontology function: GO:0016984 ribulose-bisphosphate carboxylase activity
Cross-references: MetaCyc RIBULOSE-BISPHOSPHATE-CARBOXYLASE-RXN; KEGG R00024

Enzymes curated in Swiss-Prot (697 proteins, 666 organisms):
- Allochromatium vinosum (strain ATCC 17899 / DSM 180 / NBRC 103801 / NCIMB 10441 / D) (Chromatium vinosum): cbbL1, Ribulose bisphosphate carboxylase large chain 1 (P22849; experimental; PMID:3579306); cbbL2, Ribulose bisphosphate carboxylase large chain 2 (P22859; experimental; PMID:2211708)
- Archaeoglobus fulgidus (strain ATCC 49558 / DSM 4304 / JCM 9628 / NBRC 100126 / VC-16): rbcL, Ribulose bisphosphate carboxylase (O28635; experimental; PMID:12730164)
- Bradyrhizobium diazoefficiens (strain JCM 10833 / BCRC 13528 / IAM 13628 / NBRC 14792 / USDA 110): cbbL, Ribulose bisphosphate carboxylase large chain (Q9ZI34; experimental; PMID:9882445)
- Cereibacter sphaeroides (Rhodobacter sphaeroides): cbbL, Ribulose bisphosphate carboxylase large chain (P27997; experimental; PMID:9882445); cbbM, Ribulose bisphosphate carboxylase (P29278; by sequence model)
- Halothiobacillus neapolitanus (strain ATCC 23641 / DSM 15147 / CIP 104769 / NCIMB 8539 / c2) (Thiobacillus neapolitanus): cbbL, Ribulose bisphosphate carboxylase large chain (O85040; experimental; PMID:18258595, PMID:18974784); cbbM, Ribulose bisphosphate carboxylase (Q9ZHZ4; by sequence model)
- Hydrogenovibrio crunogenus (strain DSM 25203 / XCL-2) (Thiomicrospira crunogena): cbbL2, Ribulose bisphosphate carboxylase large chain 2 (Q31HD9; experimental; PMID:26581415); cbbL1, Ribulose bisphosphate carboxylase large chain 1 (Q31IK0; experimental; PMID:18974784); cbbM, Ribulose bisphosphate carboxylase (Q31IK3; by sequence model)
- Hydrogenovibrio marinus: cbbL1, Ribulose bisphosphate carboxylase large chain 1 (Q59458; experimental); cbbL2, Ribulose bisphosphate carboxylase large chain 2 (Q59460; experimental); cbbM, Ribulose bisphosphate carboxylase (Q59462; experimental)
- Methanocaldococcus jannaschii (strain ATCC 43067 / DSM 2661 / JAL-1 / JCM 10045 / NBRC 100440) (Methanococcus jannaschii): rbcL, Ribulose bisphosphate carboxylase (Q58632; experimental; PMID:10049390)
- Methanosarcina acetivorans (strain ATCC 35395 / DSM 2834 / JCM 12185 / C2A): rbcL, Ribulose bisphosphate carboxylase (Q8THG2; experimental; PMID:12730164)
- Nicotiana tabacum (Common tobacco): rbcL, Ribulose bisphosphate carboxylase large chain (P00876; experimental; PMID:3681999)
- Nostoc sp. (strain PCC 7120 / SAG 25.82 / UTEX 2576): cbbL, Ribulose bisphosphate carboxylase large chain (P00879; experimental; PMID:32451445)
- Prochlorococcus marinus subsp. pastoris (strain CCMP1986 / NIES-2087 / MED4): cbbL, Ribulose bisphosphate carboxylase large chain (Q7V2D0; experimental; PMID:22155772)
- Spinacia oleracea (Spinach): rbcL, Ribulose bisphosphate carboxylase large chain (P00875; experimental; PMID:26197050, PMID:14596800, PMID:17740342, PMID:2118958, PMID:8648644, PMID:8955130, PMID:9034362, PMID:9092835)
- Synechococcus elongatus (strain ATCC 33912 / PCC 7942 / FACHB-805) (Anacystis nidulans R2): cbbL, Ribulose bisphosphate carboxylase large chain (Q31NB3; experimental; PMID:24585024, PMID:30675061, PMID:32636267)
- Synechococcus sp. (strain ATCC 27144 / PCC 6301 / SAUG 1402/1) (Anacystis nidulans): cbbL, Ribulose bisphosphate carboxylase large chain (P00880; experimental; PMID:7922027, PMID:9882445)
- Thermococcus kodakarensis (strain ATCC BAA-918 / JCM 12380 / KOD1) (Pyrococcus kodakaraensis (strain KOD1)): rbcL, Ribulose bisphosphate carboxylase (O93627; experimental; PMID:9988755)
- Thermosynechococcus vestitus (strain NIES-2133 / IAM M-273 / BP-1): cbbL, Ribulose bisphosphate carboxylase large chain (Q8DIS5; experimental; PMID:25041569)
- Xanthobacter flavus: cbbL, Ribulose bisphosphate carboxylase large chain (P23011; experimental; PMID:9882445)
- Abies firma (Momi fir): rbcL, Ribulose bisphosphate carboxylase large chain (O78258; by sequence model)
- Abies homolepis (Nikko fir): rbcL, Ribulose bisphosphate carboxylase large chain (O78259; by sequence model)
- Abies magnifica (California red fir) (Abies amabilis var. magnifica): rbcL, Ribulose bisphosphate carboxylase large chain (P24671; by sequence model)
- Abies mariesii (Marie's fir): rbcL, Ribulose bisphosphate carboxylase large chain (O78261; by sequence model)
- Abies sachalinensis (Sakhalin fir) (Abies veitchii var. sachalinensis): rbcL, Ribulose bisphosphate carboxylase large chain (O78262; by sequence model)
- Abies veitchii (Veitch fir): rbcL, Ribulose bisphosphate carboxylase large chain (O78260; by sequence model)
- Acaryochloris marina (strain MBIC 11017): cbbL, Ribulose bisphosphate carboxylase large chain (B0CCC1; by sequence model)
- Acer saccharum (Sugar maple): rbcL, Ribulose bisphosphate carboxylase large chain (P28376; by sequence model)
- Acidiphilium cryptum (strain JF-5): cbbL, Ribulose bisphosphate carboxylase large chain (A5FWR1; by sequence model)
- Acidithiobacillus ferrooxidans (Thiobacillus ferrooxidans): cbbL1, Ribulose bisphosphate carboxylase large chain 1 (P0C916; by sequence model); cbbL2, Ribulose bisphosphate carboxylase large chain 2 (P0C917; by sequence model)
- Acidithiobacillus ferrooxidans (strain ATCC 23270 / DSM 14882 / CIP 104768 / NCIMB 8455) (Ferrobacillus ferrooxidans (strain ATCC 23270)): cbbL2, Ribulose bisphosphate carboxylase large chain 2 (B7JA24; by sequence model); cbbL1, Ribulose bisphosphate carboxylase large chain 1 (B7JB30; by sequence model)
- Acorus calamus (Sweet flag): rbcL, Ribulose bisphosphate carboxylase large chain (Q3V526; by sequence model)
- Acorus calamus var. americanus (American sweet flag) (Acorus americanus): rbcL, Ribulose bisphosphate carboxylase large chain (A9LYA9; by sequence model)
- Acrostichum aureum (Golden leather fern): rbcL, Ribulose bisphosphate carboxylase large chain (P43222; by sequence model)
- Actinidia chinensis (Kiwi) (Yangtao): rbcL, Ribulose bisphosphate carboxylase large chain (P28377; by sequence model)
- Adenium obesum (Desert rose) (Nerium obesum): rbcL, Ribulose bisphosphate carboxylase large chain (O99000; by sequence model)
- Adiantum capillus-veneris (Maidenhair fern): rbcL, Ribulose bisphosphate carboxylase large chain (P36476; by sequence model)
- Adiantum pedatum (Northern maidenhair fern): rbcL, Ribulose bisphosphate carboxylase large chain (P43223)
- Adoxa moschatellina (Moschatel): rbcL, Ribulose bisphosphate carboxylase large chain (P28378; by sequence model)
- Aegilops crassa (Persian goatgrass) (Triticum crassum): rbcL, Ribulose bisphosphate carboxylase large chain (P25413)
- Aegilops tauschii (Tausch's goatgrass) (Aegilops squarrosa): rbcL, Ribulose bisphosphate carboxylase large chain (P25414)
- Aesculus pavia (Red buckeye): rbcL, Ribulose bisphosphate carboxylase large chain (Q31827; by sequence model)
- Aethionema cordifolium (Lebanon stonecress): rbcL, Ribulose bisphosphate carboxylase large chain (A4QJC3; by sequence model)
- Aethionema grandiflorum (Persian stone-cress): rbcL, Ribulose bisphosphate carboxylase large chain (A4QJK7; by sequence model)
- Afipia carboxidovorans (strain ATCC 49405 / DSM 1227 / KCTC 32145 / OM5) (Oligotropha carboxidovorans): cbbL, Ribulose bisphosphate carboxylase large chain (Q6LBA6; by sequence model)
- Afrocarpus gracilior (African fern pine) (Podocarpus gracilior): rbcL, Ribulose bisphosphate carboxylase large chain (P24680; by sequence model)
- Agrostis stolonifera (Creeping bentgrass): rbcL, Ribulose bisphosphate carboxylase large chain (A1EA16; by sequence model)
- Ailanthus altissima (Tree-of-heaven) (Toxicodendron altissimum): rbcL, Ribulose bisphosphate carboxylase large chain (Q07209; by sequence model)
- Ajuga chamaepitys (Yellow bugle) (Teucrium chamaepitys): rbcL, Ribulose bisphosphate carboxylase large chain (Q31655; by sequence model)
- Akania bidwillii (Turnipwood) (Akania lucens): rbcL, Ribulose bisphosphate carboxylase large chain (Q07281; by sequence model)
- Albidiferax ferrireducens (strain ATCC BAA-621 / DSM 15236 / T118) (Rhodoferax ferrireducens): cbbM, Ribulose bisphosphate carboxylase (Q21YM9; by sequence model)
- Alisma plantago-aquatica (Common water-plantain): rbcL, Ribulose bisphosphate carboxylase large chain (P34767)
- Alkalilimnicola ehrlichii (strain ATCC BAA-1101 / DSM 17681 / MLHE-1): cbbL, Ribulose bisphosphate carboxylase large chain (Q0A4R1; by sequence model)
- Alluaudia procera (Madagascan ocotillo) (Didierea procera): rbcL, Ribulose bisphosphate carboxylase large chain (P25826; by sequence model)
- Alnus incana (White alder): rbcL, Ribulose bisphosphate carboxylase large chain (Q06021; by sequence model)
- Alvinoconcha hessleri symbiotic bacterium: cbbL, Ribulose bisphosphate carboxylase large chain (P24672; by sequence model)
- Amaranthus hypochondriacus (Prince-of-Wales feather) (Amaranthus hybridus var. hypochondriacus): rbcL, Ribulose bisphosphate carboxylase large chain (P16306; by sequence model)
- Amaranthus tricolor (Joseph's coat) (Amaranthus gangeticus): rbcL, Ribulose bisphosphate carboxylase large chain (P48682; by sequence model)
- Amborella trichopoda: rbcL, Ribulose bisphosphate carboxylase large chain (Q70XZ5; by sequence model)
- Amorphophallus titanum (Titan arum) (Conophallus titanum): rbcL, Ribulose bisphosphate carboxylase large chain (Q8MD78; by sequence model)
- Ananas comosus (Pineapple) (Ananas ananas): rbcL, Ribulose bisphosphate carboxylase large chain (P48683; by sequence model)
- Anemia mexicana (Mexican fern): rbcL, Ribulose bisphosphate carboxylase large chain (Q31674; by sequence model)
- Aneura mirabilis (Parasitic liverwort) (Cryptothallus mirabilis): rbcL, Ribulose bisphosphate carboxylase large chain (B0YPN8; by sequence model)
- Angiopteris evecta (Mule's foot fern) (Polypodium evectum): rbcL, Ribulose bisphosphate carboxylase large chain (Q31680; by sequence model)
- Angiopteris lygodiifolia (Turnip fern): rbcL, Ribulose bisphosphate carboxylase large chain (P28258; by sequence model)
- Anthocercis viscosa (Sticky tailflower): rbcL, Ribulose bisphosphate carboxylase large chain (Q31859; by sequence model)
- Anthoceros angustus (Hornwort) (Anthoceros formosae): rbcL, Ribulose bisphosphate carboxylase large chain (Q31795; by sequence model)
- Anthocleista grandiflora (Forest fever tree) (Anthocleista zambesiaca): rbcL, Ribulose bisphosphate carboxylase large chain (P36478; by sequence model)
- Anthospermum herbaceum: rbcL, Ribulose bisphosphate carboxylase large chain (Q31669; by sequence model)
- Antirhea lucida (Palo iloron) (Stenostomum lucidum): rbcL, Ribulose bisphosphate carboxylase large chain (Q31672; by sequence model)
- Antirrhinum majus (Garden snapdragon): rbcL, Ribulose bisphosphate carboxylase large chain (Q05554; by sequence model)
- Antithamnion sp. (Red alga): rbcL, Ribulose bisphosphate carboxylase large chain (P24624; by sequence model)
- Antrophyum reticulatum (Ox-tongue fern): rbcL, Ribulose bisphosphate carboxylase large chain (P43224)
- Aphelandra sinclairiana (Orange shrimp plant) (Panama Queen): rbcL, Ribulose bisphosphate carboxylase large chain (P28379; by sequence model)
- Apium graveolens (Celery): rbcL, Ribulose bisphosphate carboxylase large chain (P28380; by sequence model)
- Apocynum cannabinum (Hemp dogbane): rbcL, Ribulose bisphosphate carboxylase large chain (Q05984; by sequence model)
- Arabidopsis thaliana (Mouse-ear cress): rbcL, Ribulose bisphosphate carboxylase large chain (O03042; curator inference; PMID:29372894)
- Arabis hirsuta (Hairy rock-cress) (Turritis hirsuta): rbcL, Ribulose bisphosphate carboxylase large chain (A4QK26; by sequence model)
- Arenaria drummondii (Drummond sandwort): rbcL, Ribulose bisphosphate carboxylase large chain (P25827; by sequence model)
- Argyrochosma delicatula (Delicate cloak fern) (Notholaena delicatula): rbcL, Ribulose bisphosphate carboxylase large chain (Q32663; by sequence model)
- Aristea glauca: rbcL, Ribulose bisphosphate carboxylase large chain (P93890; by sequence model)
- Arthropteris beckleri (Fern) (Polypodium beckleri): rbcL, Ribulose bisphosphate carboxylase large chain (P43225)
- Asarum canadense (Wild ginger): rbcL, Ribulose bisphosphate carboxylase large chain (P36479; by sequence model)
- Asclepias exaltata (Poke milkweed): rbcL, Ribulose bisphosphate carboxylase large chain (P36480; by sequence model)
- Asperula laevigata (Smooth woodruff): rbcL, Ribulose bisphosphate carboxylase large chain (Q31809; by sequence model)
- Aspidistra elatior (Cast-iron plant) (Barroom plant): rbcL, Ribulose bisphosphate carboxylase large chain (P92445; by sequence model)
- Atriplex patula (Common orache): rbcL, Ribulose bisphosphate carboxylase large chain (P19160; by sequence model)
- Atriplex rosea (Red orache) (Tumbling saltweed): rbcL, Ribulose bisphosphate carboxylase large chain (P20455; by sequence model)
- Atropa belladonna (Belladonna) (Deadly nightshade): rbcL, Ribulose bisphosphate carboxylase large chain (Q8RU60; by sequence model)
- Aurantimonas manganoxydans (strain ATCC BAA-1229 / DSM 21871 / SI85-9A1): cbbL, Ribulose bisphosphate carboxylase large chain (Q48952; by sequence model)
- Avena sativa (Oat): rbcL, Ribulose bisphosphate carboxylase large chain (P48684; by sequence model)
- Averrhoa carambola (Star fruit): rbcL, Ribulose bisphosphate carboxylase large chain (Q9MTE7; by sequence model)
- Bambusa multiplex (Hedge bamboo) (Bambusa glaucescens): rbcL, Ribulose bisphosphate carboxylase large chain (P51994; by sequence model)
- Barbarea verna (Land cress) (Erysimum vernum): rbcL, Ribulose bisphosphate carboxylase large chain (A4QKB3; by sequence model)
- Barclaya longifolia (Orchid lily) (Hydrostemma longifolium): rbcL, Ribulose bisphosphate carboxylase large chain (Q05795)
- Barleria prionitis (Porcupine flower): rbcL, Ribulose bisphosphate carboxylase large chain (P28382; by sequence model)
- Barnadesia caryophylla (Xenophontia caryophylla): rbcL, Ribulose bisphosphate carboxylase large chain (P28381; by sequence model)
- Barnardia japonica (Chinese squill) (Scilla scilloides): rbcL, Ribulose bisphosphate carboxylase large chain (Q33162; by sequence model)
- Bartlettina sordida (Purple torch) (Eupatorium atrorubens): rbcL, Ribulose bisphosphate carboxylase large chain (Q37192; by sequence model)
- Basella alba (Malabar spinach) (Basella rubra): rbcL, Ribulose bisphosphate carboxylase large chain (P25828; by sequence model)
- Bauera rubioides (Dog rose): rbcL, Ribulose bisphosphate carboxylase large chain (Q31730; by sequence model)
- Bazzania trilobata (Greater whipwort) (Jungermannia trilobata): rbcL, Ribulose bisphosphate carboxylase large chain (P48685; by sequence model)
- Beaumontia grandiflora (Easter herald's trumpet): rbcL, Ribulose bisphosphate carboxylase large chain (O99001; by sequence model)
- Begonia metallica x Begonia sanguinea: rbcL, Ribulose bisphosphate carboxylase large chain (P28383; by sequence model)
- Bertiera breviflora: rbcL, Ribulose bisphosphate carboxylase large chain (Q31715; by sequence model)
- Berzelia lanuginosa (Buttonbush): rbcL, Ribulose bisphosphate carboxylase large chain (P36481; by sequence model)
- Betula nigra (River birch): rbcL, Ribulose bisphosphate carboxylase large chain (P28384; by sequence model)
- Betula papyrifera (Paper birch): rbcL, Ribulose bisphosphate carboxylase large chain (Q06022; by sequence model)
- Bigelowiella natans (Pedinomonas minutissima) (Chlorarachnion sp. (strain CCMP621)): rbcL, Ribulose bisphosphate carboxylase large chain (Q06J26; by sequence model)
- Bixa orellana (Lipstick tree): rbcL, Ribulose bisphosphate carboxylase large chain (O19872; by sequence model)
- Blechnopsis orientalis (Fish fern) (Blechnum orientale): rbcL, Ribulose bisphosphate carboxylase large chain (P43226)
- Borago officinalis (Bourrache) (Borage): rbcL, Ribulose bisphosphate carboxylase large chain (Q05985; by sequence model)
- Botrychium strictum (Fern) (Botrypus strictus): rbcL, Ribulose bisphosphate carboxylase large chain (P36477; by sequence model)
- Bouvardia ternifolia (Firecrackerbush) (Bouvardia glaberrima): rbcL, Ribulose bisphosphate carboxylase large chain (Q31886; by sequence model)
- Brachypodium distachyon (Purple false brome) (Trachynia distachya): rbcL, Ribulose bisphosphate carboxylase large chain (B3TN59; by sequence model)
- Bradyrhizobium sp. (strain BTAi1 / ATCC BAA-1182): cbbL1, Ribulose bisphosphate carboxylase large chain 1 (A5E993; by sequence model); cbbL2, Ribulose bisphosphate carboxylase large chain 2 (A5EF40; by sequence model); cbbL3, Ribulose bisphosphate carboxylase large chain 3 (A5EQ63; by sequence model)
- Bradyrhizobium sp. (strain ORS 278): cbbL1, Ribulose bisphosphate carboxylase large chain 1 (A4YNR1; by sequence model); cbbL2, Ribulose bisphosphate carboxylase large chain 2 (A4YQD3; by sequence model)
- Brasenia schreberi (Water shield): rbcL, Ribulose bisphosphate carboxylase large chain (Q05796)
- Brassica oleracea (Wild cabbage): rbcL, Ribulose bisphosphate carboxylase large chain (P48686; by sequence model)
- Brexia madagascariensis: rbcL, Ribulose bisphosphate carboxylase large chain (Q31738; by sequence model)
- Brownea coccinea (Rose of Venezuela): rbcL, Ribulose bisphosphate carboxylase large chain (P93988; by sequence model)
- Bryopsis maxima (Green alga): rbcL, Ribulose bisphosphate carboxylase large chain (P26958; by sequence model)
- Buddleja davidii (Butterfly bush): rbcL, Ribulose bisphosphate carboxylase large chain (P36482; by sequence model)
- Bursera inaguensis (Elaphrium inaguense): rbcL, Ribulose bisphosphate carboxylase large chain (P28385; by sequence model)
- Buxus microphylla (Littleleaf boxwood) (Japanese boxwood): rbcL, Ribulose bisphosphate carboxylase large chain (A6MM44; by sequence model)
- Buxus sempervirens (Common box) (Buxus colchica): rbcL, Ribulose bisphosphate carboxylase large chain (P31180)
- Byblis liniflora (Carnivorous plant): rbcL, Ribulose bisphosphate carboxylase large chain (P28386; by sequence model)
- Byrsonima crassifolia (Cajuil cimarron) (Malpighia crassifolia): rbcL, Ribulose bisphosphate carboxylase large chain (P28387; by sequence model)
- Cabomba caroliniana (Carolina fanwort): rbcL, Ribulose bisphosphate carboxylase large chain (Q05797)
- Cajanus cajan (Pigeon pea) (Cajanus indicus): rbcL, Ribulose bisphosphate carboxylase large chain (O63094; by sequence model)
- Calamus usitatus (Palm tree): rbcL, Ribulose bisphosphate carboxylase large chain (P25829; by sequence model)
- Callicarpa dichotoma (Purple beautyberry) (Porphyra dichotoma): rbcL, Ribulose bisphosphate carboxylase large chain (P36483; by sequence model)
- Callitriche heterophylla (Large water-starwort): rbcL, Ribulose bisphosphate carboxylase large chain (Q05986; by sequence model)
- Caltha palustris (Yellow marsh marigold): rbcL, Ribulose bisphosphate carboxylase large chain (P28388; by sequence model)
- Calycanthus floridus var. glaucus (Eastern sweetshrub) (Calycanthus fertilis var. ferax): rbcL, Ribulose bisphosphate carboxylase large chain (Q7YJW4; by sequence model)
- Calycophyllum candidissimum (Degame lemonwood tree) (Macrocnemum candidissimum): rbcL, Ribulose bisphosphate carboxylase large chain (Q31750; by sequence model)
- Camassia leichtlinii (Western quamash) (Chlorogalum leichtlinii): rbcL, Ribulose bisphosphate carboxylase large chain (Q95694; by sequence model)
- Camellia sinensis (Tea plant) (Thea sinensis): rbcL, Ribulose bisphosphate carboxylase large chain (P31181)
- Capsella bursa-pastoris (Shepherd's purse) (Thlaspi bursa-pastoris): rbcL, Ribulose bisphosphate carboxylase large chain (A4QKK0; by sequence model)
- Capsicum annuum (Capsicum pepper): rbcL, Ribulose bisphosphate carboxylase large chain (P27063)
- Capsicum baccatum (Peruvian pepper): rbcL, Ribulose bisphosphate carboxylase large chain (Q31951; by sequence model)
- Carica papaya (Papaya): rbcL, Ribulose bisphosphate carboxylase large chain (P48688; by sequence model)
- Carpinus caroliniana (American hornbeam): rbcL, Ribulose bisphosphate carboxylase large chain (Q06023; by sequence model)
- Carthamus tinctorius (Safflower): rbcL, Ribulose bisphosphate carboxylase large chain (P48689; by sequence model)
- Cassia fistula (Golden shower tree): rbcL, Ribulose bisphosphate carboxylase large chain (O20304; by sequence model)
- Castanea sativa (Sweet chestnut): rbcL, Ribulose bisphosphate carboxylase large chain (P48690; by sequence model)
- Casuarina equisetifolia (Beach she-oak) (Casuarina litorea): rbcL, Ribulose bisphosphate carboxylase large chain (P28389; by sequence model)
- Catesbaea spinosa: rbcL, Ribulose bisphosphate carboxylase large chain (Q33383; by sequence model)
- Cedrus atlantica (Atlas cedar) (Pinus atlantica): rbcL, Ribulose bisphosphate carboxylase large chain (Q9GGX6; by sequence model)
- Cedrus deodara (Deodar cedar) (Pinus deodara): rbcL, Ribulose bisphosphate carboxylase large chain (P26959; by sequence model)
- Cephalanthus occidentalis (Common buttonbush): rbcL, Ribulose bisphosphate carboxylase large chain (Q33323; by sequence model)
- Cephalotus follicularis (Albany pitcher plant): rbcL, Ribulose bisphosphate carboxylase large chain (P28390; by sequence model)
- Cerastium glomeratum (Sticky chickweed) (Mouse-eared chickweed): rbcL, Ribulose bisphosphate carboxylase large chain (P25830; by sequence model)
- Ceratopetalum gummiferum (New South Wales Christmas bush): rbcL, Ribulose bisphosphate carboxylase large chain (P28391; by sequence model)
- Ceratophyllum demersum (Rigid hornwort) (Coontail): rbcL, Ribulose bisphosphate carboxylase large chain (Q05798; by sequence model)
- Cercidiphyllum japonicum (Katsura tree): rbcL, Ribulose bisphosphate carboxylase large chain (Q05987; by sequence model)
- Cereibacter sphaeroides (strain ATCC 17023 / DSM 158 / JCM 6121 / CCUG 31486 / LMG 2827 / NBRC 12203 / NCIMB 8253 / ATH 2.4.1.) (Rhodobacter sphaeroides): cbbM, Ribulose bisphosphate carboxylase (Q3IX55; by sequence model); cbbL, Ribulose bisphosphate carboxylase large chain (Q3IYC2; by sequence model)
- Cereibacter sphaeroides (strain ATCC 17025 / ATH 2.4.3) (Rhodobacter sphaeroides): cbbL1, Ribulose bisphosphate carboxylase large chain 1 (A4WW35; by sequence model); cbbL2, Ribulose bisphosphate carboxylase large chain 2 (A4WZV1; by sequence model)
- Cereibacter sphaeroides (strain ATCC 17029 / ATH 2.4.9) (Rhodobacter sphaeroides): cbbL, Ribulose bisphosphate carboxylase large chain (A3PNX7; by sequence model); cbbM, Ribulose bisphosphate carboxylase (A3PRW6; by sequence model)
- Cereibacter sphaeroides (strain KD131 / KCTC 12085) (Rhodobacter sphaeroides): cbbL, Ribulose bisphosphate carboxylase large chain (B9KQ06; by sequence model); cbbM, Ribulose bisphosphate carboxylase (B9KTC8; by sequence model)
- Chaetosphaeridium globosum (Charophycean green alga) (Herposteiron globosum): rbcL, Ribulose bisphosphate carboxylase large chain (Q8SN66; by sequence model)
- Chara vulgaris (Common stonewort): rbcL, Ribulose bisphosphate carboxylase large chain (Q1ACK0; by sequence model)
- Cheiropleuria bicuspis (Fern) (Polypodium bicuspe): rbcL, Ribulose bisphosphate carboxylase large chain (P43227)
- Chiococca alba (West Indian milkberry) (Lonicera alba): rbcL, Ribulose bisphosphate carboxylase large chain (P36484; by sequence model)
- Chlamydomonas moewusii (Chlamydomonas eugametos): rbcL, Ribulose bisphosphate carboxylase large chain (P08211; by sequence model)
- Chlamydomonas reinhardtii (Chlamydomonas smithii): rbcL, Ribulose bisphosphate carboxylase large chain (P00877)
- Chloranthus spicatus (Chulantree) (Nigrina spicata): rbcL, Ribulose bisphosphate carboxylase large chain (A6MMD0; by sequence model)
- Chlorella vulgaris (Green alga): rbcL, Ribulose bisphosphate carboxylase large chain (P12466; by sequence model)
- Chlorokybus atmophyticus (Soil alga): rbcL, Ribulose bisphosphate carboxylase large chain (Q19V64; by sequence model)
- Chondrus crispus (Carrageen Irish moss) (Polymorpha crispa): rbcL, Ribulose bisphosphate carboxylase large chain (P48691)
- Chrysotila carterae (Marine alga) (Syracosphaera carterae): rbcL, Ribulose bisphosphate carboxylase large chain (Q08051; by sequence model)
- Cibotium barometz (Scythian lamb) (Polypodium barometz): rbcL, Ribulose bisphosphate carboxylase large chain (P43228; by sequence model)
- Cichorium intybus (Chicory): rbcL, Ribulose bisphosphate carboxylase large chain (P48693; by sequence model)
- Citrus sinensis (Sweet orange) (Citrus aurantium var. sinensis): rbcL, Ribulose bisphosphate carboxylase large chain (Q09MH0; by sequence model)
- Clarkia xantiana (Gunsight clarkia): rbcL, Ribulose bisphosphate carboxylase large chain (P28392; by sequence model)
- Clitoria ternatea (Butterfly pea): rbcL, Ribulose bisphosphate carboxylase large chain (O20346; by sequence model)
- Coffea arabica (Arabian coffee): rbcL, Ribulose bisphosphate carboxylase large chain (P48694; by sequence model)
- Coleochaete orbicularis (Charophycean green alga): rbcL, Ribulose bisphosphate carboxylase large chain (P48695; by sequence model)
- Coleonema pulchellum (Confetti bush): rbcL, Ribulose bisphosphate carboxylase large chain (Q07210; by sequence model)
- Colletia hystrix (Crucifixion thorn) (Colletia armata): rbcL, Ribulose bisphosphate carboxylase large chain (P31182)
- Combretum indicum (Rangoon creeper) (Quisqualis indica): rbcL, Ribulose bisphosphate carboxylase large chain (P28446; by sequence model)
- Convolvulus tricolor (Dwarf morning glory): rbcL, Ribulose bisphosphate carboxylase large chain (Q05988; by sequence model)
- Coriandrum sativum (Coriander) (Chinese parsley): rbcL, Ribulose bisphosphate carboxylase large chain (Q05579; by sequence model)
- Coriaria myrtifolia (Tanner's sumac): rbcL, Ribulose bisphosphate carboxylase large chain (P28394; by sequence model)
- Cornus alternifolia (Pagoda dogwood) (Swida alternifolia): rbcL, Ribulose bisphosphate carboxylase large chain (Q31948; by sequence model)
- Cornus canadensis (Bunchberry dogwood) (Chamaepericlymenum canadense): rbcL, Ribulose bisphosphate carboxylase large chain (P28393; by sequence model)
- Cornus florida (Flowering dogwood): rbcL, Ribulose bisphosphate carboxylase large chain (Q31983; by sequence model)
- Cornus kousa (Kousa dogwood) (Benthamidia kousa): rbcL, Ribulose bisphosphate carboxylase large chain (Q33369; by sequence model)
- Cornus obliqua (Silky dogwood) (Cornus amomum subsp. obliqua): rbcL, Ribulose bisphosphate carboxylase large chain (Q32040; by sequence model)
- Cornus oblonga: rbcL, Ribulose bisphosphate carboxylase large chain (Q32041; by sequence model)
- Cornus officinalis (Japanese cornel): rbcL, Ribulose bisphosphate carboxylase large chain (Q32042; by sequence model)
- Corylus cornuta (Beaked hazel) (Corylus rostrata): rbcL, Ribulose bisphosphate carboxylase large chain (Q06024; by sequence model)
- Corynocarpus laevigatus (New Zealand laurel): rbcL, Ribulose bisphosphate carboxylase large chain (P31183; by sequence model)
- Couroupita guianensis (Cannonball tree): rbcL, Ribulose bisphosphate carboxylase large chain (O98883; by sequence model)
- Crassula rupestris subsp. marnieriana (Pygmyweed) (Crassula marnierana): rbcL, Ribulose bisphosphate carboxylase large chain (P28395; by sequence model)
- Crocosphaera subtropica (strain ATCC 51142 / BH68) (Cyanothece sp. (strain ATCC 51142)): cbbL, Ribulose bisphosphate carboxylase large chain (B1WXH3; by sequence model)
- Crucianella angustifolia (Narrow-leaved crosswort): rbcL, Ribulose bisphosphate carboxylase large chain (Q31946; by sequence model)
- Cruciata glabra (Slender crosswort) (Valantia glabra): rbcL, Ribulose bisphosphate carboxylase large chain (Q31992; by sequence model)
- Crucihimalaya wallichii (Rock-cress) (Arabidopsis campestris): rbcL, Ribulose bisphosphate carboxylase large chain (A4QKT9; by sequence model)
- Cryptomeria japonica (Japanese cedar) (Cupressus japonica): rbcL, Ribulose bisphosphate carboxylase large chain (P48696; by sequence model)
- Cucumis sativus (Cucumber): rbcL, Ribulose bisphosphate carboxylase large chain (P27064)
- Cucurbita pepo (Vegetable marrow) (Summer squash): rbcL, Ribulose bisphosphate carboxylase large chain (P48697; by sequence model)
- Cunninghamia lanceolata (China fir) (Pinus lanceolata): rbcL, Ribulose bisphosphate carboxylase large chain (Q32026; by sequence model)
- Cupriavidus metallidurans (strain ATCC 43123 / DSM 2839 / NBRC 102507 / CH34) (Ralstonia metallidurans): cbbL, Ribulose bisphosphate carboxylase large chain (Q1LN92; by sequence model)
- Cupriavidus necator (Alcaligenes eutrophus) (Ralstonia eutropha): cbbL1, Ribulose bisphosphate carboxylase large chain, chromosomal (P0C2C2)
- Cupriavidus necator (strain ATCC 17699 / DSM 428 / KCTC 22496 / NCIMB 10442 / H16 / Stanier 337) (Ralstonia eutropha): cbbL2, Ribulose bisphosphate carboxylase large chain, plasmid (P42721); cbbL1, Ribulose bisphosphate carboxylase large chain, chromosomal (Q0K1E0)
- Cupriavidus taiwanensis (strain DSM 17343 / BCRC 17206 / CCUG 44338 / CIP 107171 / LMG 19424 / R1) (Ralstonia taiwanensis (strain LMG 19424)): cbbL, Ribulose bisphosphate carboxylase large chain (B3RBL8; by sequence model)
- Cuscuta exaltata (Tall dodder): rbcL, Ribulose bisphosphate carboxylase large chain (A8W3D6; by sequence model)
- Cuscuta gronovii (Common dodder) (Epithymum gronovii): rbcL, Ribulose bisphosphate carboxylase large chain (A7M906; by sequence model)
- Cuscuta obtusiflora (Peruvian dodder): rbcL, Ribulose bisphosphate carboxylase large chain (A8W3J2; by sequence model)
- Cuscuta reflexa (Southern Asian dodder): rbcL, Ribulose bisphosphate carboxylase large chain (P30401)
- Cuscuta sandwichiana (Hawaiian dodder) (Grammica sandwichiana): rbcL, Ribulose bisphosphate carboxylase large chain (Q49CC1; by sequence model)
